Automatic matches of the figure's words to Homo sapiens gene names (unchecked): MKS1, IDH1, IDH2

Caption: A model of how the Tor1/2 and Lst8 proteins affect amino acid biosynthesis and Gap1p sorting. Tor1/2p and Lst8p negatively regulate the activity of the Rtg1p and Rtg3p transcription factors, decreasing the expression of enzymes responsible for α-ketoglutarate synthesis and limiting the synthesis of α-ketoglutarate, glutamate, glutamine, and the other amino acids. Tor1/2p and Lst8p lso negatively regulate the activity of the Gln3p transcription factor, decreasing the expression of GDH1 and GLN1, further limiting amino acid biosynthesis (; ). Thus, mutation of lst8 or other impairment of Tor1/2p activity (such as treatment with a sublethal concentration of rapamycin) causes increased amino acid levels, which act as a signal for sorting Gap1p to the vacuole.
Paper: LST8 negatively regulates amino acid biosynthesis as a component of the TOR pathway. Esther J. Chen, et al. J Cell Biol. 2003 Apr 28;161(2):333-347. PMC2172900, F9
Pathway figure: A model of how the Tor1/2 and Lst8 proteins affect amino acid biosynthesis and Gap1p sorting
